A compound

Properties
  Formula: C20H20O7
  Exact mass: 372.1209
  Mol weight: 372.37

Reactions
  this compound + NADP+ <=> Norsolorinic acid + NADPH + H+ (R10309, EC 1.1.1.349)
  this compound + [Reduced NADPH---hemoprotein reductase] + Oxygen <=> (1'S,5'S)-5'-Hydroxyaverantin + [Oxidized NADPH---hemoprotein reductase] + H2O (R10317, EC 1.14.14.116, 1.14.13.174)
  this compound + [Reduced NADPH---hemoprotein reductase] + Oxygen <=> (1'S,5'R)-5'-Hydroxyaverantin + [Oxidized NADPH---hemoprotein reductase] + H2O (R10318, EC 1.14.14.116, 1.14.13.174)

Pathways
  Aflatoxin biosynthesis (map00254)
  Metabolic pathways (map01100)
  Biosynthesis of secondary metabolites (map01110)

Modules
  Aflatoxin biosynthesis, malonyl-CoA => aflatoxin B1 (M00937)

The compound described above: (1'S)-Averantin
KEGG compound C20499
Also called: 1,3,6,8-Tetrahydroxy-[(1S)-2-hydroxyhexyl]-9,10-anthraquinone

Cross-references
  PubChem: 172232248
